2-(4-Iodophenyl)-3-(4-nitrophenyl)-5-phenyl-2H-tetrazolium (cpd30721) in ModelSEED biochemistry

formula C23H18N4, charge 1, mass 350.0

Formed in:
- 2-(4-Iodophenyl)-3-(4-nitrophenyl)-5-phenyl-2H-tetrazolium [inside] <=> 2-(4-Iodophenyl)-3-(4-nitrophenyl)-5-phenyl-2H-tetrazolium [outside] (rxn39233)